A pathway in Mus musculus.

Steps of the pathway (the order is not curated; it follows the arrows of the diagram):
1. [Glycolysis] leads to Pyruvate (dashed line)
2. Pyruvate leads to Acetyl-CoA (promoted by (Pdhx, Dlat, Dld), (Pdha1, Pdhb, Pdha2))
3. Pyruvate leads to Oxaloacetate (promoted by Pcx)
4. Oxaloacetate + Acetyl-CoA leads to Citrate (promoted by Cs)
5. Citrate leads to [Fatty Acid Synthesis] (dashed line)
6. Citrate leads to Isocitrate (promoted by Aco2)
7. Isocitrate <-> alpha-Ketoglutarate (promoted by (Idh3b, Idh3g, Idh3a, Idh2))
8. alpha-Ketoglutarate <-> Succinyl-CoA (promoted by (Dlst, Dld, Ogdh))
9. Succinyl-CoA leads to Succinate
10. Succinate leads to Fumarate + [Electron Transport Chain]
11. Fumarate <-> Malate (promoted by Fh1)
12. Malate <-> Oxaloacetate (promoted by Mdh2)
13. (Pdk4, Pdk2, Pdk1, Pdk3) inhibits (Pdha1, Pdhb, Pdha2)
14. (Ppm2c (Pdp1), 4833426J09Rik (Pdp2)) leads to (Pdha1, Pdhb, Pdha2)
15. [Degradation of Fatty Acids Containing an Even Number of Carbons] leads to Acetyl-CoA (dashed line)
16. Malate <-> Oxaloacetate (promoted by Mdh1)
17. Malate <-> Malate
18. Oxaloacetate leads to [Gluconeogenesis] (dashed line)
19. Suclg1 leads to [Electron Transport Chain]
20. [Degradation of Fatty Acids Containing an Even Number of Carbons] leads to Succinyl-CoA

Gene products (31): Pcx, Pdha1, Pdhb, Pdk4, Idh3b, Pdhx, Dlat, Dld, Sdha, Mdh1, Suclg2, Aco2, Pdp1, Suclg1, Dlst, Pdk2, Idh3g, Sdhc, Pdk1, Sdhd, Sdhb, Cs, Sucla2, Idh3a, Pdk3, Idh2, Ogdh, Pdha2, Pdp2, Fh1, Mdh2

Small molecules: Oxaloacetate (HMDB0000223), Malate (HMDB0000156), Isocitrate (HMDB0000193), Succinate (HMDB0000254), Pyruvate (HMDB0000243), Acetyl-CoA (HMDB0001206), alpha-Ketoglutarate, Citrate (HMDB0000094), Fumarate (HMDB0000134), Succinyl-CoA (HMDB0001022)

This is the pathway: TCA cycle
Organism: Mus musculus. WikiPathways WP434.
This pathway was inferred from Homo sapiens pathway WP78(r28870)] with a 100% conversion rate.
Classified as: citric acid cycle pathway

The citric acid cycle, also known as the tricarboxylic acid cycle (TCA cycle) or the Krebs cycle, (or rarely, the Szent-Gyorgyi-Krebs cycle) is a series of enzyme-catalysed chemical reactions of central importance in all living cells that use oxygen as part of cellular respiration. In eukaryotes, the citric acid cycle occurs in the matrix of the mitochondrion. The components and reactions of the citric acid cycle were established by seminal work from both Albert Szent-Gyorgyi and Hans Krebs). 
Source: [Wikipedia]((https://en.wikipedia.org/wiki/Citric_acid_cycle))

Linked pathways: Fatty Acid Synthesis; Glycolysis; Gluconeogenesis; Electron Transport Chain; Degradation of Fatty Acids Containing an Even Number of Carbons
Diagram labels: Cytosol; Mitochondrion